Organism: Homo sapiens
Source: CollecTRI2
Regulator class: other regulator or complex
Content: signed links from curated resources and from text mining of abstracts (ExTRI2); counts in brackets are statements of an increase or a decrease

Activated targets (1):
- EGR1 (early growth response 1): GOA

Regulator: RIT2 (Ras like without CAAX 2)
